# chloroethane,donor:oxygen oxidoreductase (dechlorinating, acetaldehyde-forming)
KEGG reaction R09156

[Equation]
Chloroethane + Oxygen + Reduced acceptor <=> Acetaldehyde + Hydrochloric acid + Acceptor + H2O

[Compounds]
* H2O (C00001, H2O)
* Oxygen (C00007, O2)
* Acceptor (C00028)
* Reduced acceptor (C00030)
* Acetaldehyde (C00084, C2H4O)
* Hydrochloric acid (C01327, HCl)
* Chloroethane (C18248, C2H5Cl)

[Substrate-product pairs]
* Acetaldehyde / Chloroethane (RC03014)

[Pathways]
* Chloroalkane and chloroalkene degradation (map00625)
* Microbial metabolism in diverse environments (map01120)

[Enzymes]
* ammonia monooxygenase (EC 1.14.99.39)
* (EC 1.13.12.-)

[Comment]
* ammonia monooxygenase
